MNXR131737: exo-alpha-sialidase

Reaction: N-acetylneuraminate + beta-lactose = Sialyl-alpha-(2,3)-lactose + H2O
Not balanced or not checked.
Compounds:
- N-acetylneuraminate (MNXM1106046; chebi:35418), C11H18NO9, charge -1, SMILES CC(=O)N[C@H]1[C@H]([C@H](O)[C@H](O)CO)OC(O)(C(=O)[O-])C[C@@H]1O
- beta-lactose (MNXM734837; chebi:36218), C12H22O11, charge 0, SMILES OC[C@H]1O[C@@H](O[C@H]2[C@H](O)[C@@H](O)[C@H](O)O[C@@H]2CO)[C@H](O)[C@@H](O)[C@H]1O
- Sialyl-alpha-(2,3)-lactose (MNXM162867; sabiorkM:28304)
- H2O (WATER; mnx:WATER), H2O, charge 0, SMILES [H]O[H]
EC numbers: 3.2.1.18 (exo-alpha-sialidase)

The same reaction in each source database:
- SABIO-RK 13085: H2O + Sialyl-alpha-(2,3)-lactose = Lactose + N-Acetylneuraminate
